Pathway figure: Congenital Micropenis: Etiology And Management
Paper: Congenital Micropenis: Etiology And Management. Marianna Rita Stancampiano, et al. J Endocr Soc. 2022 Feb 1;6(2):bvab172. PMC8754418, F1
Automatic matches of the figure's words to Homo sapiens gene names (unchecked): DKK2, AR, CTNNB1, SP1

Caption: (a-b) A schematic figure of the possible cross talk between androgen and Wnt/β-catenin signaling for genital tubercle (GT) masculinization in mice. Activation of the Wnt/β-catenin signaling pathway is necessary for GT masculinization. Dkk2 (Dickkopf-related protein 2), encoding an extracellular antagonist of Wnt/β-catenin signaling, is regulated negatively by androgens (testosterone and dihydrotestosterone) through the androgen receptor (AR). (a) Dkk2 is highly expressed in female GT mesenchyme. (b) In the male GT, Dkk2 is regulated negatively by AR, permitting the activation of the Wnt/β-catenin signaling. See Reference 9 for details. Abbreviations: ARE, androgen responsive element; DHT, dihydrotestosterone. (c-d) Epigenetic regulation of murine external genitalia masculinization. (c) Androgen-induced genes that are responsible for masculinization of the external genitalia are regulated by androgen receptor (AR). (d) Housekeeping transcription factor genes, such as Specificity protein 1 (SP1) and Activator protein 1 (AP1) are required as co-factors form modulating histone modifications to promote masculinization. Hence such genes are necessary to regulate the competency of the sexual differentiation of the GT. See Reference 10 and 11 for details. Created with Biorender.com.
